Organism: Homo sapiens
Source: Exocarta, tissue

Members (4):
CD63, CD81, CD9, TSG101

Category: Mammary epithelial cells